Pathway figure: Proposed mechanism by which PXDN promotes the malignant phenotypes in NPC
Paper: PXDN regulated by WTAP/YTHDF1-mediated m6A modification activates PI3K/AKT signaling pathway through extracellular matrix remodeling to promote progression in nasopharyngeal carcinoma. Ying Li, et al. J Exp Clin Cancer Res. 2026;45(NA). PMC12825198, F6
Possible Homo sapiens genes, matched automatically to the figure's text: PXDN, YTHDF1, ITGB1

Caption: Proposed mechanism by which PXDN promotes the malignant phenotypes in NPC. YTHDF1 recognizes WTAP-mediated m6A-modified PXDN mRNA, enhancing its stability and translation. Up-regulated PXDN expression drives malignant progression of NPC by activating ECM remodeling to induce the oncogenic ITGB1/PI3K/AKT pathway. ECM Extracellular matrix; EMT Epithelial-mesenchymal transition, m6A N6-methyladenosine, NPC Nasopharyngeal carcinoma
